4-tert-octylphenol
Chrysemys picta, Comparative Toxicogenomics Database, MeSH C105260

Interactions in context:
- 4-tert-octylphenol inhibits the reaction [[6-fluorotestosterone co-treated with Norgestrel] binds to and results in increased activity of AR protein] (PMID 33049310)
- 4-tert-octylphenol binds to and results in increased activity of ESR1 protein (PMID 33049310)
